Text mining of the figure suggests these Homo sapiens genes: CHRD, BMP8B, BMP7, SMAD9, GDF6, ID4, AMH, GDF7, BMP4, SMAD4, BMPR2, BMP2, BMP8A, ID2, ID3, NOG, AMHR2, BMP6, BMP5, RBX1, IFNG, SMAD6, THBS1, MAPK3, SMAD7, TNF, THBS3, SKP1, SMURF2, COMP, SMAD3, SMAD2, E2F4, MYC, THBS2, E2F5, THBS4, ZFYVE16, TGFB2, TFDP1, ZFYVE9, TGFB3, DCN, TGFBR1, TGFBR2, TGFB1, RHOA, ROCK2, EP300, INHBA, PPP2CB, PPP2CA, INHBB, RPS6KB2, RPS6KB1, LEFTY2, INHBC, INHBE, ACVR2A, FST, NODAL, ACVR2B, PITX2

Caption: Transcriptional changes in TGF-β1 signaling pathway. RNA-Seq data are mapped to the pathway; green nodes show differentially expressed genes. Log-fold change in response to TGF-β1 treatment is illustrated in node border colours ranging from blue (down-regulated) to yellow (up-regulated). Double and dashed lines represent cell and nuclear membrane. Nodes marked ‘DNA’ represent transcriptional regulatory interactions.
Paper: Next-Generation Sequencing Identifies TGF-β1-Associated Gene Expression Profiles in Renal Epithelial Cells Reiterated in Human Diabetic Nephropathy. Eoin P. Brennan, et al. Biochim Biophys Acta. ;1822(4):589-599. PMC3351834, F2
Pathway figure: Transcriptional changes in TGFB1 signaling pathway
